Target: ARHGAP9
Organism: Homo sapiens
Identifier: Q9BRR9
Protein name: Rho GTPase-activating protein 9

Regulation collected from pathway and interaction resources:
FOXP3 (Forkhead box protein P3) regulates transcription of ARHGAP9 [HTRIdb; PMID 20554955]
Binding partners, no direction known: RBPMS [HPRD, SPIKE; PMID 16189514, 16713569]; SMAD9 [HPRD, SPIKE; PMID 15231748, 16189514]

Intercellular roles and location: ecm, intracellular